An enzyme

Reaction:
- a [methyl-Co(III) methoxylated-aromatic-compound-specific corrinoid protein] + tetrahydrofolate = N5-methyltetrahydrofolate + a [Co(I) methoxylated-aromatic-compound-specific corrinoid protein]

Reactions in KEGG:
- 5-Methyltetrahydrofolate + Co(I) corrinoid protein + H+ <=> Methyl-Co(III) corrinoid protein + Tetrahydrofolate (R02289)

Substrates:
- [methyl-Co(III) methoxylated-aromatic-compound-specific corrinoid protein]; tetrahydrofolate

Products:
- N5-methyltetrahydrofolate; [Co(I) methoxylated-aromatic-compound-specific corrinoid protein]

Pathways:
- One carbon pool by folate (map00670)
- Carbon fixation pathways in prokaryotes (map00720)
- Metabolic pathways (map01100)

Name of this enzyme: [methyl-Co(III) methoxylated-aromatic-compound-specific corrinoid protein]---tetrahydrofolate methyltransferase
EC 2.1.1.385
Class: Transferases > Transferring one-carbon groups > Methyltransferases
Systematic name: [methylated methoxylated-aromatic-compound-specific corrinoid protein]:tetrahydrofolaten methyltransferase
Also called: mtvA (gene name)

Comment:
- The enzyme, found in acetogenic bacteria, participates in a pathway for the degradation of methoxylated aromatic compounds (methoxydotrophic growth). The enzyme catalyses the transfer of a methyl group bound to the cobalt cofactor of a dedicated corrinoid protein (MtvC) to tetrahydrofolate. cf. EC 2.1.1.384, [methyl-Co(III) methoxylated-aromatic-compound-specific corrinoid protein]---tetrahydromethanopterin methyltransferase.

Orthologs:
- [methyl-Co(III) methoxylated-aromatic-compound-specific corrinoid protein]---tetrahydrofolate methyltransferase (mtvA, K25915)

History:
- EC 2.1.1.385 created 2022

References:
- Kaufmann F et al. O-demethylase from Acetobacterium dehalogenans--substrate specificity and function of the participating proteins. Eur J Biochem 253:706-11 (1998) PMID:9654069
- Naidu D and Ragsdale SW. Characterization of a three-component vanillate O-demethylase from Moorella thermoacetica. J Bacteriol 183:3276-81 (2001) PMID:11344134
- Pierce E et al. The complete genome sequence of Moorella thermoacetica (f. Clostridium thermoaceticum). Environ Microbiol 10:2550-73 (2008) PMID:18631365
